Participants:
- 3,5-diiodo-L-tyrosine [3,5-diiodo-L-tyrosinate(1−)] (inside): CHEBI:57506; formula C9H8I2NO3, charge -1; SMILES [NH3+][C@@H](Cc1cc(I)c([O-])c(I)c1)C(=O)[O-]
- 3,5-diiodo-L-tyrosine [3,5-diiodo-L-tyrosinate(1−)] (outside): CHEBI:57506; formula C9H8I2NO3, charge -1; SMILES [NH3+][C@@H](Cc1cc(I)c([O-])c(I)c1)C(=O)[O-]
Reaction SMILES (left to right): [NH3+][C@@H](CC1=CC(I)=C([O-])C(I)=C1)C(=O)[O-]>>[NH3+][C@@H](CC1=CC(I)=C([O-])C(I)=C1)C(=O)[O-]
Status: approved, transport across a membrane, chemically balanced.

Enzymes curated in Swiss-Prot (9 proteins, 6 organisms):
- Homo sapiens (Human): SLC16A2, Monocarboxylate transporter 8 (P36021; experimental; PMID:38661522); SLC7A8, Large neutral amino acids transporter small subunit 2 (Q9UHI5; experimental; PMID:38661522)
- Danio rerio (Zebrafish) (Brachydanio rerio): slc16a2, Monocarboxylate transporter 8 (G8XYX6; by similarity)
- Mus musculus (Mouse): Slc16a2, Monocarboxylate transporter 8 (O70324; by similarity); Slc7a8, Large neutral amino acids transporter small subunit 2 (Q9QXW9; by similarity)
- Oryctolagus cuniculus (Rabbit): SLC7A8, Large neutral amino acids transporter small subunit 2 (Q9N1Q4; by similarity)
- Pongo abelii (Sumatran orangutan) (Pongo pygmaeus abelii): SLC7A8, Large neutral amino acids transporter small subunit 2 (Q5RAE3; by similarity)
- Rattus norvegicus (Rat): SLC16A2, Monocarboxylate transporter 8 (Q8K1P8; by similarity); Slc7a8, Large neutral amino acids transporter small subunit 2 (Q9WVR6; by similarity)

Literature: PMID:38661522

These participants make up RHEA:82879: 3,5-diiodo-L-tyrosine(in) = 3,5-diiodo-L-tyrosine(out)
